HOXA5 (homeobox A5)
Signalling relations curated in SPIKE. Organism: Homo sapiens.

Upstream: MIR130A inhibits (-) HOXA5 [Chen 2008, PMID 17957028]
Downstream: HOXA5 activates (+) TP53 by transcription regulation [Hollstein 2010, PMID 19918835]
Interacts with: TWIST1 [PMID 15545268]; FOXO1 [PMID 12163409]